Reaction: Cathenamine + NADPH + H+ <=> Ajmalicine + NADP+
KEGG reaction R05847

Equation:
Cathenamine + NADPH + H+ <=> Ajmalicine + NADP+

Compounds:
NADPH (C00005, C21H30N7O17P3)
NADP+ (C00006, C21H29N7O17P3)
H+ (C00080, H)
Ajmalicine (C09024, C21H24N2O3)
Cathenamine (C11680, C21H22N2O3)

Substrate-product pairs:
NADPH / NADP+ (RC00001)
Ajmalicine / Cathenamine (RC01478)

Pathways:
Indole alkaloid biosynthesis (map00901)
Metabolic pathways (map01100)
Biosynthesis of secondary metabolites (map01110)

Comment:
cathenamine reductase
